Caption: The metabolic pathway of tyrosine metabolism, showing block in the pathway at the level of homogentisate 1, 2-dioxygenase leading to Alkaptonuria.
Paper: Musculoskeletal manifestations in Alkaptonuria. Aysha Habib Khan, et al. Medicine (Baltimore). 2021 Dec 23;100(51):e28241. PMC8702201, F1
Pathway figure: Musculoskeletal manifestations in Alkaptonuria
